Phenylalanine, tyrosine and tryptophan biosynthesis in Komagataella phaffii GS115
Subsystem of OptFlux repository model iLC915, a genome-scale metabolic model of Komagataella phaffii GS115. It holds 18 reactions and 16 genes.

reaction | equation | compartment | EC | gene rule | PMID
r913: (1S,2R)-1-C-(indol-3-yl)glycerol 3-phosphate D-glyceraldehyde-3-phosphate lyase | Indoleglycerol phosphate_C11H14NO6P ⇌ D-Glyceraldehyde 3-phosphate_C3H7O6P + Indole_C8H7N | cytoplasm | - | PAS_chr3_0634 or PAS_chr2-1_0679 | -
r912: L-serine hydro-lyase (adding indole; L-tryptophan-forming) | Indoleglycerol phosphate_C11H14NO6P + L-Serine_C3H7NO3 → D-Glyceraldehyde 3-phosphate_C3H7O6P + L-Tryptophan_C11H12N2O2 + H2O_H2O | cytoplasm | - | PAS_chr3_0634 or PAS_chr2-1_0679 | -
r510: Phosphoenolpyruvate:D-erythrose-4-phosphate | D-Erythrose 4-phosphate_C4H9O7P + H2O_H2O + Phosphoenolpyruvate_C3H5O6P → Orthophosphate_H3PO4 + 2-Dehydro-3-deoxy-D-arabino-heptonate 7-phosphate_C7H13O10P | cytoplasm | - | PAS_chr1-4_0218 or PAS_chr3_0936 | -
r955: 2-Dehydro-3-deoxy-D-arabino-heptonate 7-phosphate phosphate-lyase | 2-Dehydro-3-deoxy-D-arabino-heptonate 7-phosphate_C7H13O10P → Orthophosphate_H3PO4 + 3-Dehydroquinate_C7H10O6 | cytoplasm | - | PAS_chr3_0506 | -
r889: 3-Dehydroquinate hydro-lyase | 3-Dehydroquinate_C7H10O6 → H2O_H2O + 3-Dehydroshikimate_C7H8O5 | cytoplasm | - | PAS_chr3_0506 | -
r41: Shikimate:NADP+ 3-oxidoreductase | NADPH_C21H30N7O17P3 + 3-Dehydroshikimate_C7H8O5 + H+_H → NADP+_C21H29N7O17P3 + Shikimate_C7H10O5 | cytoplasm | - | PAS_chr3_0506 | -
r585: ATP:shikimate 3-phosphotransferase | Shikimate_C7H10O5 + ATP_C10H16N5O13P3 → Shikimate 3-phosphate_C7H11O8P + ADP_C10H15N5O10P2 | cytoplasm | - | PAS_chr3_0506 | -
r499: Phosphoenolpyruvate:3-phosphoshikimate | Shikimate 3-phosphate_C7H11O8P + Phosphoenolpyruvate_C3H5O6P → 5-O-(1-Carboxyvinyl)-3-phosphoshikimate_C10H13O10P + Orthophosphate_H3PO4 | cytoplasm | - | PAS_chr3_0506 | -
r956: 5-O-(1-Carboxyvinyl)-3-phosphoshikimate phosphate-lyase | 5-O-(1-Carboxyvinyl)-3-phosphoshikimate_C10H13O10P → Chorismate_C10H10O6 + Orthophosphate_H3PO4 | cytoplasm | - | PAS_chr2-1_0637 | -
r996: Chorismate pyruvatemutase | Chorismate_C10H10O6 → Prephenate_C10H10O6 | cytoplasm | - | PAS_chr4_0437 or PAS_chr4_0050 | -
r928: prephenate hydro-lyase (decarboxylating; phenylpyruvate-forming) | Prephenate_C10H10O6 → H2O_H2O + CO2_CO2 + Phenylpyruvate_C9H8O3 | cytoplasm | - | PAS_chr4_0437 | -
r522: L-Phenylalanine:2-oxoglutarate aminotransferase | L-Glutamate_C5H9NO4 + Phenylpyruvate_C9H8O3 ⇌ 2-Oxoglutarate_C5H6O5 + L-Phenylalanine_C9H11NO2 | cytoplasm | - | PAS_chr1-4_0608 or PAS_chr4_0147 | -
r523: L-Tyrosine:2-oxoglutarate aminotransferase | L-Glutamate_C5H9NO4 + 3-(4-Hydroxyphenyl)pyruvate_C9H8O4 ⇌ 2-Oxoglutarate_C5H6O5 + L-Tyrosine_C9H11NO3 | cytoplasm | - | PAS_chr1-4_0608 or PAS_chr4_0147 | -
r181: Prephenate:NADP+ oxidoreductase(decarboxylating) | Prephenate_C10H10O6 + NADP+_C21H29N7O17P3 → CO2_CO2 + 3-(4-Hydroxyphenyl)pyruvate_C9H8O4 + NADPH_C21H30N7O17P3 + H+_H | cytoplasm | - | PAS_chr2-2_0317 | -
r879: chorismate pyruvate-lyase (amino-accepting; anthranilate-forming) | Chorismate_C10H10O6 + L-Glutamine_C5H10N2O3 → Pyruvate_C3H4O3 + L-Glutamate_C5H9NO4 + Anthranilate_C7H7NO2 | cytoplasm | - | (PAS_chr3_0962 or PAS_chr2-1_0158) or PAS_chr2-2_0075 | -
r480: N-(5-Phospho-D-ribosyl)anthranilate:pyrophosphate | 5-Phospho-alpha-D-ribose 1-diphosphate_C5H13O14P3 + Anthranilate_C7H7NO2 → Diphosphate_P2H4O7 + N-(5-Phospho-D-ribosyl)anthranilate_C12H16NO9P | cytoplasm | - | PAS_chr4_0294 | -
r981: N-(5-Phospho-beta-D-ribosyl)anthranilate ketol-isomerase | N-(5-Phospho-D-ribosyl)anthranilate_C12H16NO9P → 1-(2-Carboxyphenylamino)-1-deoxy-D-ribulose 5-phosphate_C12H16NO9P | cytoplasm | - | PAS_chr1-3_0029 | -
r863: 1-(2-Carboxyphenylamino)-1-deoxy-D-ribulose-5-phosphate | 1-(2-Carboxyphenylamino)-1-deoxy-D-ribulose 5-phosphate_C12H16NO9P → Indoleglycerol phosphate_C11H14NO6P + H2O_H2O + CO2_CO2 | cytoplasm | - | PAS_chr3_0962 | -

Genes: PAS_chr3_0634, PAS_chr2-1_0679, PAS_chr3_0506, PAS_chr4_0437, PAS_chr2-1_0637, PAS_chr1-3_0029, PAS_chr4_0050, PAS_chr2-2_0317, PAS_chr4_0294, PAS_chr3_0962, PAS_chr2-1_0158, PAS_chr2-2_0075, PAS_chr1-4_0608, PAS_chr4_0147, PAS_chr1-4_0218, PAS_chr3_0936